KIF5B (kinesin family member 5B)
Signalling relations curated in SPIKE. Organism: Homo sapiens.

- Interacts with: ARF6 (Y2H) [PMID 17145710]; NME2 (Y2H) [PMID 17145710, 17353931]; FYCO1 (IP) [PMID 20562859]; SIAH1 (IP) [PMID 16713569]; BCAR3 (Y2H) [PMID 17145710, 17353931]; RAPGEF2 (Y2H) [PMID 20936779]; YWHAQ (Y2H) [PMID 15324660, 17145710, 17353931]; SFN [PMID 15778465]; IKBKE (Y2H) [PMID 17145710, 17353931]; NDRG1 (Y2H) [PMID 17145710, 17220478]; Lysosome [PMID 19242560]; APC (Y2H) [PMID 20936779]; PRKAB1 (Y2H) [PMID 17145710, 17353931]; YWHAG (Y2H) [PMID 15324660, 17145710, 17353931]; YWHAB (Y2H) [PMID 15324660, 17145710, 17353931]; YWHAZ (Y2H) [PMID 15161933, 17145710, 17353931]; VDAC1 (Y2H) [PMID 17145710, 17353931]; VHL (Y2H) [PMID 17145710]; TNFRSF10D (Y2H) [PMID 17145710, 17353931]; IKBKG (Y2H) [PMID 14743216, 17145710]; CDC5L (Y2H) [PMID 17043677, 17145710]